CorC/HlyC Domain Family (Transporter Classification Database)
============================================================

This domain is found in all members of the haemolysin C Family (HlyC; TC# 1.C.126) and the Magnesium ion/Cobalt ion CorB/CorC Family (currently TC# 1.A.112, but they may be active transporters). They are also found in some members of the CLC Family (2.A.49), the TerC Family (TC# 2.A.109) and the Peptidase M50 Family (9.B.149).
1.A.112 - The CorC Family of Putative Transporters
1.C.126 - The HlyC HlyC) Family of Haemolysins
2.A.49 - The Chloride Carrier/Channel (ClC) Family
2.A.109 - The Tellurium Ion Resistance (TerC) Family
9.B.149 - The M50 Peptidase (M50-P) Family